1alpha,25-dihydroxyvitamin D2 (cpd41510) in ModelSEED biochemistry

formula C28H44O3, charge 0; SMILES C=C1/C(=C\C=C2/CCC[C@]3(C)[C@@H]([C@H](C)/C=C/[C@H](C)C(C)(C)O)CC[C@@H]23)C[C@@H](O)C[C@@H]1O; InChIKey ZGLHBRQAEXKACO-XJRQOBMKSA-N

Synonyms: 1,25-Dihydroxycalciferol; 1,25-Dihydroxyergocalciferol; 1,25-Dihydroxyvitamin D2; 1alpha,25-Dihydroxyergocalciferol; 1alpha,25-dihydroxycalciferol; 1alpha,25-dihydroxyergocalciferol; Ercalcitriol

ChEBI 86320

Formed in:
- O2 + Doxercalciferol + reduced [NADPH--hemoprotein reductase] <=> H2O + H+ + 1alpha,25-dihydroxyvitamin D2 + oxidized [NADPH--hemoprotein reductase] (rxn52314)
- O2 + 2 H+ + 2 Reduced adrenodoxin + 25-hydroxyvitamin D2 <=> H2O + 2 Oxidized adrenodoxin + 1alpha,25-dihydroxyvitamin D2 (rxn52738)